Pathway: LPS lipid A biosynthesis
Organism: Ralstonia nicotianae (strain ATCC BAA-1114 / GMI1000) (Ralstonia solanacearum)

Class: Bacterial outer membrane biogenesis

Member: Bifunctional protein GlmU, gene glmU (RSc0177), UniProt Q8Y304, EC 2.7.7.23, 2.3.1.157
  alpha-D-glucosamine 1-phosphate + acetyl-CoA = N-acetyl-alpha-D-glucosamine 1-phosphate + CoA + H(+) [RHEA:13725]
  N-acetyl-alpha-D-glucosamine 1-phosphate + UTP + H(+) = UDP-N-acetyl-alpha-D-glucosamine + diphosphate [RHEA:13509]
  Cofactors: Mg(2+)
  Location: Cytoplasm
  Function: Catalyzes the last two sequential reactions in the de novo biosynthetic pathway for UDP-N-acetylglucosamine (UDP-GlcNAc). The C-terminal domain catalyzes the transfer of acetyl group from acetyl coenzyme A to glucosamine-1-phosphate (GlcN-1-P) to produce N-acetylglucosamine-1-phosphate (GlcNAc-1-P), which is converted into UDP-GlcNAc by the transfer of uridine 5-monophosphate (from uridine 5-triphosphate), a reaction catalyzed by the N-terminal domain.
  Evidence for the pathway: by sequence model
Member: Lipid-A-disaccharide synthase, gene lpxB (RSc1417), UniProt Q8XZH8, EC 2.4.1.182
  a lipid X + a UDP-2-N,3-O-bis[(3R)-3-hydroxyacyl]-alpha-D-glucosamine = a lipid A disaccharide + UDP + H(+) [RHEA:67828]
  Evidence for the pathway: by sequence model
Member: UDP-3-O-acylglucosamine N-acyltransferase, gene lpxD (RSc1414), UniProt Q8XZI1, EC 2.3.1.191
  a UDP-3-O-[(3R)-3-hydroxyacyl]-alpha-D-glucosamine + a (3R)-hydroxyacyl-[ACP] = a UDP-2-N,3-O-bis[(3R)-3-hydroxyacyl]-alpha-D-glucosamine + holo-[ACP] + H(+) [RHEA:53836]
  Evidence for the pathway: by sequence model
